Steroid hormone biosynthesis in Homo sapiens (Human) (part 2 of 2)

Class: Steroid hormone biosynthesis

Member: Cytochrome P450 3A5, gene CYP3A5, UniProt P20815, EC 1.14.14.1
  an organic molecule + reduced [NADPH--hemoprotein reductase] + O2 => an alcohol + oxidized [NADPH--hemoprotein reductase] + H2O + H(+) [RHEA:17149] PMID:11093772, PMID:12865317, PMID:2732228
  17beta-estradiol + reduced [NADPH--hemoprotein reductase] + O2 => 2-hydroxy-17beta-estradiol + oxidized [NADPH--hemoprotein reductase] + H2O + H(+) [RHEA:47212] PMID:12865317
  17beta-estradiol + reduced [NADPH--hemoprotein reductase] + O2 => 4-hydroxy-17beta-estradiol + oxidized [NADPH--hemoprotein reductase] + H2O + H(+) [RHEA:47280] PMID:12865317
  estrone + reduced [NADPH--hemoprotein reductase] + O2 => 2-hydroxyestrone + oxidized [NADPH--hemoprotein reductase] + H2O + H(+) [RHEA:47208] PMID:12865317
  estrone + reduced [NADPH--hemoprotein reductase] + O2 => 4-hydroxyestrone + oxidized [NADPH--hemoprotein reductase] + H2O + H(+) [RHEA:47292] PMID:12865317
  testosterone + reduced [NADPH--hemoprotein reductase] + O2 => 6beta,17beta-dihydroxyandrost-4-en-3-one + oxidized [NADPH--hemoprotein reductase] + H2O + H(+) [RHEA:46296] PMID:2732228
  androst-4-ene-3,17-dione + reduced [NADPH--hemoprotein reductase] + O2 => 6beta-hydroxyandrost-4-ene-3,17-dione + oxidized [NADPH--hemoprotein reductase] + H2O + H(+) [RHEA:47256] PMID:2732228
  progesterone + reduced [NADPH--hemoprotein reductase] + O2 => 6beta-hydroxyprogesterone + oxidized [NADPH--hemoprotein reductase] + H2O + H(+) [RHEA:47252] PMID:2732228
  all-trans-retinol + reduced [NADPH--hemoprotein reductase] + O2 => all-trans-retinal + oxidized [NADPH--hemoprotein reductase] + 2 H2O + H(+) [RHEA:42092] PMID:10681376
  all-trans-retinoate + reduced [NADPH--hemoprotein reductase] + O2 => all-trans-4-hydroxyretinoate + oxidized [NADPH--hemoprotein reductase] + H2O + H(+) [RHEA:51984] PMID:11093772
  Cofactors: heme
  Location: Endoplasmic reticulum membrane; Peripheral membrane protein. Microsome membrane; Peripheral membrane protein
  Evidence for the pathway: experimental (PMID:12865317)
Member: Cytochrome P450 3A7, gene CYP3A7, UniProt P24462, EC 1.14.14.1
  an organic molecule + reduced [NADPH--hemoprotein reductase] + O2 => an alcohol + oxidized [NADPH--hemoprotein reductase] + H2O + H(+) [RHEA:17149] PMID:11093772, PMID:12865317, PMID:14559847
  3beta-hydroxyandrost-5-en-17-one + reduced [NADPH--hemoprotein reductase] + O2 => 3beta,16alpha-dihydroxy-androst-5-en-17-one + oxidized [NADPH--hemoprotein reductase] + H2O + H(+) [RHEA:47220] PMID:17178770, PMID:9555064
  dehydroepiandrosterone 3-sulfate + reduced [NADPH--hemoprotein reductase] + O2 => 16alpha-hydroxydehydroepiandrosterone 3-sulfate + oxidized [NADPH--hemoprotein reductase] + H2O + H(+) [RHEA:47224] PMID:17178770, PMID:9555064
  testosterone + reduced [NADPH--hemoprotein reductase] + O2 => 6beta,17beta-dihydroxyandrost-4-en-3-one + oxidized [NADPH--hemoprotein reductase] + H2O + H(+) [RHEA:46296] PMID:9555064
  estrone + reduced [NADPH--hemoprotein reductase] + O2 => 2-hydroxyestrone + oxidized [NADPH--hemoprotein reductase] + H2O + H(+) [RHEA:47208] PMID:12865317, PMID:14559847
  estrone + reduced [NADPH--hemoprotein reductase] + O2 => 4-hydroxyestrone + oxidized [NADPH--hemoprotein reductase] + H2O + H(+) [RHEA:47292] PMID:14559847
  estrone + reduced [NADPH--hemoprotein reductase] + O2 => 16alpha-hydroxyestrone + oxidized [NADPH--hemoprotein reductase] + H2O + H(+) [RHEA:47204] PMID:12865317, PMID:14559847
  17beta-estradiol + reduced [NADPH--hemoprotein reductase] + O2 => 2-hydroxy-17beta-estradiol + oxidized [NADPH--hemoprotein reductase] + H2O + H(+) [RHEA:47212] PMID:12865317, PMID:14559847
  17beta-estradiol + reduced [NADPH--hemoprotein reductase] + O2 => 6beta-hydroxyestradiol-17beta + oxidized [NADPH--hemoprotein reductase] + H2O + H(+) [RHEA:47216] PMID:12865317, PMID:14559847
  all-trans-retinoate + reduced [NADPH--hemoprotein reductase] + O2 => all-trans-4-hydroxyretinoate + oxidized [NADPH--hemoprotein reductase] + H2O + H(+) [RHEA:51984] PMID:11093772
  all-trans-retinoate + reduced [NADPH--hemoprotein reductase] + O2 => all-trans-18-hydroxyretinoate + oxidized [NADPH--hemoprotein reductase] + H2O + H(+) [RHEA:55856] PMID:11093772
  Cofactors: heme
  Location: Endoplasmic reticulum membrane; Peripheral membrane protein. Microsome membrane; Peripheral membrane protein
  Function: A cytochrome P450 monooxygenase involved in the metabolism of steroid hormones and vitamins during embryogenesis (PubMed:11093772, PubMed:12865317, PubMed:14559847, PubMed:17178770, PubMed:9555064). Mechanistically, uses molecular oxygen inserting one oxygen atom into a substrate, and reducing the second into a water molecule, with two electrons provided by NADPH via cytochrome P450 reductase (NADPH--hemoprotein reductase) (PubMed:11093772, PubMed:12865317, PubMed:14559847, PubMed:17178770, PubMed:9555064). Catalyzes the hydroxylation of carbon-hydrogen bonds. Metabolizes 3beta-hydroxyandrost-5-en-17-one (dehydroepiandrosterone, DHEA), a precursor in the biosynthesis of androgen and estrogen steroid hormones (PubMed:17178770, PubMed:9555064). Exhibits high catalytic activity for the formation of hydroxyestrogens from estrone (E1), particularly D-ring hydroxylated estrone at the C16-alpha position (PubMed:12865317, PubMed:14559847). Mainly hydroxylates all trans-retinoic acid (atRA) to 4-hydroxyretinoate and may play a role in atRA clearance during fetal development (PubMed:11093772). Also involved in the oxidative metabolism of xenobiotics including anticonvulsants (PubMed:9555064).
  Evidence for the pathway: experimental (PMID:12865317, PMID:14559847, PMID:17178770)
Member: Cytochrome P450 7B1, gene CYP7B1, UniProt O75881, EC 1.14.14.26, 1.14.14.29
  25-hydroxycholesterol + reduced [NADPH--hemoprotein reductase] + O2 => 7alpha,25-dihydroxycholesterol + oxidized [NADPH--hemoprotein reductase] + H2O + H(+) [RHEA:24308] PMID:10588945, PMID:9802883
  (25R)-cholest-5-ene-3beta,26-diol + reduced [NADPH--hemoprotein reductase] + O2 => (25R)-cholest-5-en-3beta,7alpha,26-triol + oxidized [NADPH--hemoprotein reductase] + H2O + H(+) [RHEA:19041] PMID:10588945
  (24S)-hydroxycholesterol + reduced [NADPH--hemoprotein reductase] + O2 => (24S)-7alpha-dihydroxycholesterol + oxidized [NADPH--hemoprotein reductase] + H2O + H(+) [RHEA:46124]
  (24S)-25-epoxycholesterol + reduced [NADPH--hemoprotein reductase] + O2 => (24S,25)-epoxy-7alpha-hydroxycholesterol + oxidized [NADPH--hemoprotein reductase] + H2O + H(+) [RHEA:46464]
  (22R)-hydroxycholesterol + reduced [NADPH--hemoprotein reductase] + O2 => (22R,7alpha)-dihydroxycholesterol + oxidized [NADPH--hemoprotein reductase] + H2O + H(+) [RHEA:46460]
  androst-5-en-3beta,17beta-diol + reduced [NADPH--hemoprotein reductase] + O2 => androst-5-en-3beta,7alpha,17beta-triol + oxidized [NADPH--hemoprotein reductase] + H2O + H(+) [RHEA:46204] PMID:24491228
  5alpha-androstane-3beta,17beta-diol + reduced [NADPH--hemoprotein reductase] + O2 => 5alpha-androstane-3beta,6alpha,17beta-triol + oxidized [NADPH--hemoprotein reductase] + H2O + H(+) [RHEA:46200] PMID:24491228
  3beta-hydroxyandrost-5-en-17-one + reduced [NADPH--hemoprotein reductase] + O2 => 3beta,7alpha-dihydroxyandrost-5-en-17-one + oxidized [NADPH--hemoprotein reductase] + H2O + H(+) [RHEA:46192] PMID:24491228
  3beta-hydroxy-5alpha-androstan-17-one + reduced [NADPH--hemoprotein reductase] + O2 => 3beta,7alpha-dihydroxy-5alpha-androstan-17-one + oxidized [NADPH--hemoprotein reductase] + H2O + H(+) [RHEA:43896] PMID:24491228
  pregnenolone + reduced [NADPH--hemoprotein reductase] + O2 => 7alpha-hydroxypregnenolone + oxidized [NADPH--hemoprotein reductase] + H2O + H(+) [RHEA:46196] PMID:24491228
  Cofactors: heme
  Regulation: Inhibited by drugs voriconazole and metyrapone.
  Location: Endoplasmic reticulum membrane; Multi-pass membrane protein. Microsome membrane; Multi-pass membrane protein
  Function: A cytochrome P450 monooxygenase involved in the metabolism of endogenous oxysterols and steroid hormones, including neurosteroids (PubMed:10588945, PubMed:24491228). Mechanistically, uses molecular oxygen inserting one oxygen atom into a substrate, and reducing the second into a water molecule, with two electrons provided by NADPH via cytochrome P450 reductase (CPR; NADPH-ferrihemoprotein reductase) (PubMed:10588945, PubMed:24491228). Catalyzes the hydroxylation of carbon hydrogen bonds of steroids with a preference for 7-alpha position (PubMed:10588945, PubMed:24491228). Usually metabolizes steroids carrying a hydroxy group at position 3, functioning as a 3-hydroxy steroid 7-alpha hydroxylase (PubMed:24491228). Hydroxylates oxysterols, including 25-hydroxycholesterol and (25R)-cholest-5-ene-3beta,26-diol toward 7-alpha hydroxy derivatives, which may be transported to the liver and converted to bile acids (PubMed:10588945, PubMed:9802883). Via its product 7-alpha,25-dihydroxycholesterol, a ligand for the chemotactic G protein-coupled receptor GPR183/EBI2, regulates B cell migration in germinal centers of lymphoid organs, thus guiding efficient maturation of plasma B cells and overall antigen-specific humoral immune response (By similarity). 7-alpha hydroxylates neurosteroids, including 3beta-hydroxyandrost-5-en-17-one (dehydroepiandrosterone) and pregnenolone, both involved in hippocampus-associated memory and learning (PubMed:24491228). Metabolizes androstanoids toward 6- or 7-alpha hydroxy derivatives (PubMed:24491228).
  Evidence for the pathway: experimental (PMID:24491228)
Member: 3 beta-hydroxysteroid dehydrogenase/Delta 5-->4-isomerase type 1, gene HSD3B1, UniProt P14060, EC 1.1.1.145, 1.1.1.270, 1.1.1.210, 5.3.3.1
  a 3beta-hydroxy-Delta(5)-steroid + NAD(+) = a 3-oxo-Delta(5)-steroid + NADH + H(+) [RHEA:24076] PMID:1401999
  pregnenolone + NAD(+) = pregn-5-ene-3,20-dione + NADH + H(+) [RHEA:43924] PMID:1401999
  3beta-hydroxyandrost-5-en-17-one + NAD(+) = androst-5-ene-3,17-dione + NADH + H(+) [RHEA:43932] PMID:1401999
  androst-5-en-3beta,17beta-diol + NAD(+) = 17beta-hydroxy-androst-5-en-3-one + NADH + H(+) [RHEA:56932]
  a 3beta-hydroxysteroid + NADP(+) = a 3-oxosteroid + NADPH + H(+) [RHEA:34787] PMID:1401999
  5alpha-androstane-3beta,17beta-diol + NADP(+) = 17beta-hydroxy-5alpha-androstan-3-one + NADPH + H(+) [RHEA:16297] PMID:1401999
  3beta-hydroxy-5alpha-androstan-17-one + NADP(+) = 5alpha-androstan-3,17-dione + NADPH + H(+) [RHEA:56916]
  a 3-oxo-Delta(5)-steroid = a 3-oxo-Delta(4)-steroid [RHEA:14709] PMID:1401999
  pregn-5-ene-3,20-dione = progesterone [RHEA:43928] PMID:1401999
  androst-5-ene-3,17-dione = androst-4-ene-3,17-dione [RHEA:43936] PMID:1401999
  17beta-hydroxy-androst-5-en-3-one = testosterone [RHEA:56936]
  5alpha-androstane-3beta,17beta-diol + NAD(+) = 17beta-hydroxy-5alpha-androstan-3-one + NADH + H(+) [RHEA:42184] PMID:1401999
  Location: Endoplasmic reticulum membrane; Single-pass membrane protein. Mitochondrion membrane; Single-pass membrane protein
  Evidence for the pathway: experimental (PMID:1401999)
